Propanoate metabolism

ModelSEED model template for Gram-positive bacteria, version 7. Each reaction is followed by the functional roles that bring it into a model.

H+ + Malonyl-CoA => CO2 + Acetyl-CoA (rxn00174; conditional)
Acetyl-CoA + Malonate <=> Acetate + Malonyl-CoA (rxn00534; conditional)
Acetate + Acetoacetyl-CoA => Acetyl-CoA + Acetoacetate (rxn00990; conditional)
  requires: (Acetyl-CoA:acetoacetyl-CoA transferase, alpha subunit (EC 2.8.3.8) AND Acetyl-CoA:acetoacetyl-CoA transferase, beta subunit (EC 2.8.3.8)) OR (Butyrate-acetoacetate CoA-transferase subunit B (EC 2.8.3.9) AND Butyrate-acetoacetate CoA-transferase subunit A (EC 2.8.3.9)) OR (Acyl-CoA:acetate CoA-transferase, alpha subunit (EC 2.8.3.8) AND Acyl-CoA:acetate CoA-transferase, beta subunit (EC 2.8.3.8))
H+ + Acetoacetate => CO2 + Acetone (rxn00995; conditional)
  requires: Acetoacetate decarboxylase (EC 4.1.1.4)
NADPH + H+ + Acetone => NADP + 2-Propanol (rxn01130; conditional)
  requires: isopropanol dehydrogenase (NADP+) (EC 1.1.1.80)
ATP + CoA + Succinate <=> ADP + Phosphate + Succinyl-CoA (rxn00285; conditional)
  requires: Succinyl-CoA ligase [ADP-forming] alpha chain (EC 6.2.1.5) AND Succinyl-CoA ligase [ADP-forming] beta chain (EC 6.2.1.5)
CoA + Succinate + GTP => Phosphate + GDP + Succinyl-CoA (rxn00306; conditional)
  requires: Succinyl-CoA ligase [GDP-forming] beta chain (EC 6.2.1.4) AND Succinyl-CoA ligase [GDP-forming] alpha chain (EC 6.2.1.4)
Methylisocitrate <=> Pyruvate + Succinate (rxn00289; conditional)
  requires: Methylisocitrate lyase (EC 4.1.3.30)
Pyruvate + Malonyl-CoA <=> Acetyl-CoA + Oxaloacetate (rxn00258; conditional)
  requires: Methylmalonyl-CoA:Pyruvate transcarboxylase 12S subunit (EC 2.1.3.1) AND Methylmalonyl-CoA:Pyruvate transcarboxylase 5S subunit (EC 2.1.3.1)
H2O + Oxaloacetate + Propionyl-CoA => CoA + H+ + 2-Methylcitrate (rxn00679; conditional)
  requires: 2-methylcitrate synthase (EC 2.3.3.5)
Phosphate + Propionyl-CoA <=> CoA + Propionyl phosphate (rxn00670; conditional)
  requires: Phosphate acetyltransferase (EC 2.3.1.8) OR Phosphate propanoyltransferase (EC 2.3.1.222)
ATP + Propionate <=> ADP + Propionyl phosphate (rxn00985; conditional)
  requires: Propionate kinase (EC 2.7.2.15) OR Propionate kinase, propanediol utilization (EC 2.7.2.1)
H+ + D-methylmalonyl-CoA => CO2 + Propionyl-CoA (rxn00672; conditional)
  requires: Methylmalonyl-CoA decarboxylase, beta chain (EC 4.1.1.41) AND Methylmalonyl-CoA decarboxylase, alpha chain (EC 4.1.1.41) AND Methylmalonyl-CoA decarboxylase (EC 4.1.1.41)
ATP + CoA + Propionate => ADP + Phosphate + Propionyl-CoA (rxn00669; conditional)
  requires: (Acetyl-coenzyme A synthetase (EC 6.2.1.1) AND Propionate--CoA ligase (EC 6.2.1.17)) OR Propionate--CoA ligase (EC 6.2.1.17) OR Acetyl-CoA synthetase (ADP-forming) alpha chain (EC 6.2.1.13) OR Acetyl-CoA synthetase (ADP-forming) beta chain (EC 6.2.1.13)
Pyruvate + D-methylmalonyl-CoA <=> Oxaloacetate + Propionyl-CoA (rxn00678; conditional)
  requires: Methylmalonyl-CoA:Pyruvate transcarboxylase 12S subunit (EC 2.1.3.1) OR Methylmalonyl-CoA:Pyruvate transcarboxylase 5S subunit (EC 2.1.3.1)
Propionate + Lactoyl-CoA <=> H+ + Propionyl-CoA + L-Lactate (rxn01056; conditional)
CoA + 2-Oxobutyrate <=> Formate + Propionyl-CoA (rxn04794; conditional)
  requires: 2-ketobutyrate formate-lyase (EC 2.3.1.-)
NAD + CoA + Propanal <=> NADH + H+ + Propionyl-CoA (rxn09944; conditional)
  requires: CoA-acylating propionaldehyde dehydrogenase
CoA + Propionyladenylate => AMP + H+ + Propionyl-CoA (rxn00675; conditional)
  requires: Acetyl-coenzyme A synthetase (EC 6.2.1.1) OR Acetyl-CoA synthetase (EC 6.2.1.1)
H2O + 1-Aminocyclopropane-1-carboxylate <=> NH3 + 2-Oxobutyrate (rxn00738; conditional)
CoA + 2-Oxobutyrate + 2 Oxidizedferredoxin => CO2 + H+ + Propionyl-CoA + 2 Reducedferredoxin (rxn14178; conditional)
  requires: Pyruvate-flavodoxin oxidoreductase (EC 1.2.7.-) OR (Pyruvate:ferredoxin oxidoreductase, beta subunit (EC 1.2.7.1) AND Pyruvate:ferredoxin oxidoreductase, gamma subunit (EC 1.2.7.1) AND Pyruvate:ferredoxin oxidoreductase, delta subunit (EC 1.2.7.1) AND Pyruvate:ferredoxin oxidoreductase, alpha subunit (EC 1.2.7.1))
NAD + 2-Hydroxybutyrate <=> NADH + H+ + 2-Oxobutyrate (rxn00741; conditional)
Glycerone-phosphate => Phosphate + 2-Oxopropanal (rxn00748; conditional)
  requires: Methylglyoxal synthase (EC 4.2.3.3)
NADPH + H+ + 2-Oxopropanal <=> NADP + Acetol (rxn01832; gapfilling)
  requires: NADH-dependent butanol dehydrogenase A (EC 1.1.1.-) AND NADPH-dependent broad range aldehyde dehydrogenase YqhD
ATP + Propionate => PPi + Propionyladenylate (rxn00986; conditional)
  requires: Acetyl-coenzyme A synthetase (EC 6.2.1.1)
NAD + 1,2-Propanediol <=> NADH + H+ + L-Lactaldehyde (rxn01615; conditional)
  requires: Lactaldehyde reductase (EC 1.1.1.77)
1,2-Propanediol => H2O + Propanal (rxn01709; conditional)
  requires: Propanediol dehydratase large subunit (EC 4.2.1.28) OR Propanediol dehydratase small subunit (EC 4.2.1.28) OR Propanediol dehydratase medium subunit (EC 4.2.1.28)
NADH + H+ + Propanal <=> NAD + Optal (rxn01710; conditional)
  requires: Alcohol dehydrogenase (EC 1.1.1.1) AND Propanol dehydrogenase [NAD+]
H2O + D-methylmalonyl-CoA => CoA + H+ + Methylmalonate (rxn01995; conditional)
Lactoyl-CoA <=> H2O + Acrylyl-CoA (rxn02123; conditional)
beta-Alanyl-CoA <=> NH3 + Acrylyl-CoA (rxn02182; conditional)
3-Hydroxypropanoyl-CoA <=> H2O + Acrylyl-CoA (rxn02181; conditional)
  requires: 3-hydroxypropionyl-CoA dehydratase (EC 4.2.1.116)
NAD + CoA + 3-Oxo-2-methylpropanoate <=> NADH + H+ + L-methylmalonyl-CoA (rxn02424; conditional)
2-Methylcitrate <=> H2O + cis-2-Methylaconitate (rxn03060; conditional)
  requires: 2-methylcitrate dehydratase (EC 4.2.1.79) OR 2-methylcitrate dehydratase FeS dependent (EC 4.2.1.79)
Methylisocitrate <=> H2O + cis-2-Methylaconitate (rxn03061; conditional)
  requires: 2-methylisocitrate dehydratase (EC 4.2.1.99)
NADPH + H+ + 3-Oxopropionyl-CoA <=> NADP + 3-Hydroxypropanoyl-CoA (rxn03368; gapfilling)
CoA + 2 H+ + Hydracrylic acid <=> H2O + 3-Hydroxypropanoyl-CoA (rxn02261; conditional)
NAD + Hydracrylic acid <=> NADH + H+ + 3-Oxopropanoate (rxn01174; conditional)
NAD + CoA + 3-Oxopropanoate <=> NADH + CO2 + Acetyl-CoA (rxn00501; conditional)
  requires: Methylmalonate-semialdehyde dehydrogenase [inositol] (EC 1.2.1.27) OR Methylmalonate-semialdehyde dehydrogenase (EC 1.2.1.27)
NADP + CoA + 3-Oxopropanoate <=> NADPH + CO2 + Acetyl-CoA (rxn00502; conditional)
NADP + CoA + 3-Oxopropanoate <=> NADPH + H+ + Malonyl-CoA (rxn00532; conditional)
  requires: malonyl CoA reductase (malonate semialdehyde-forming) (EC 1.2.1.75) OR 3-hydroxypropionate dehydrogenase (NADP+) (EC 1.1.1.298)
L-Alanine + 3-Oxopropanoate <=> Pyruvate + beta-Alanine (rxn00656; conditional)
  requires: Omega-amino acid--pyruvate aminotransferase (EC 2.6.1.18)
2-Oxoglutarate + beta-Alanine <=> L-Glutamate + 3-Oxopropanoate (rxn00657; conditional)
3-Oxopropanoate <=> H2O + Propynoate (rxn01177; conditional)